CellML model, repository ModelEngineering/ExplorerSB: Improved Mathematical Model for the Primary Pacemaker Cell

Publication: PMID 12384487

This model was created from Version 01 by Penny Noble of Oxford University. Version 02 is known to run in COR and PCEnv. A PCEnv session is also associated with this model.
The pacemaker activity of the sinoatrial (SA) node initiates the spontaneous beating of the heart. Over the past decade a large body of data on the ionic currents underlying this pacemaker activity has been elucidated in patch-clamp experiments. On the basis of this data, several mathematical models describing the pace maker activity of a single rabbit SA node cell have been developed. These include: Demir et al. Sinoatrial Node Model, 1994; Modelling the Ion Currents Underlying Sinoatrial Node Pacemaker Activity, Dokos et al., 1996; A Model of Sinoatrial Node Vagal Control, Dokos et al., 1996; Demir et al. Sinoatrial Node Model, 1999; Zhang et al. Sinoatrial Node Model, 2000; and Boyett et al. Sinoatrial Node Model, 2001.
Demir et al. Sinoatrial Node Model, 1994;
Modelling the Ion Currents Underlying Sinoatrial Node Pacemaker Activity, Dokos et al., 1996;
A Model of Sinoatrial Node Vagal Control, Dokos et al., 1996;
Demir et al. Sinoatrial Node Model, 1999;
Zhang et al. Sinoatrial Node Model, 2000; and
Boyett et al. Sinoatrial Node Model, 2001.
With the elucidation of more experimental data, these models have become increasingly complex, with equations that describe calcium buffering, intracellular compartmentation, and additional ionic currents through channels, pumps and exchangers. In the study by Kurata et al. described here, the aim is to develop an improved mathematical model of a single primary pacemaker cell of the rabbit SA node, in order to investigate the mechanisms underlying pacemaker generation. On the basis of the most recent experimental data, Kurata et al. updated the previously published models (see list above) in several ways:
A sustained inward current has been added (Ist ).
The voltage- and Ca2+-dependent activation kinetics of the L-type calcium channel current (ICa,L ) have been reformulated.
Expressions for the activation kinetics of the rapidly activating delayed rectifier potassium current (IKr ) have been updated.
Revised kinetic equations for two 4-AP sensitive currents (Ito and Isus ) have been incorporated.
Voltage- and concentration-dependent kinetics of the Na+-K+ pump current (INaK ) have been reformulated.
The subsarcolemmal space (see below) as a diffusion barrier for intracellular Ca2+ has been added.
The model was validated by comparing simulation results with experimental data, and also by comparing them with those of previous mathematical models. The authors concluded that their model represented a significant improvement over previous models because it can: Simulate whole cell voltage-clamp data for ICa,L , IKr , and Ist ; Reproduce the wave shapes of spontaneous action potentials and ionic currents during action potential clamp recordings; and Mimic the effects of channel blockers or Ca 2+ buffers on pacemaker activity more accurately than the previous models.
Simulate whole cell voltage-clamp data for ICa,L , IKr , and Ist ;
Reproduce the wave shapes of spontaneous action potentials and ionic currents during action potential clamp recordings; and
Mimic the effects of channel blockers or Ca 2+ buffers on pacemaker activity more accurately than the previous models.
The model has been described here in CellML (the raw CellML description of the Kurata et al. 2002 model can be downloaded in various formats as described in ).
The complete original paper reference is cited below:
Dynamical description of sinoatrial node pacemaking: improved mathematical model for primary pacemaker cell, Yasutaka Kurata, Ichiro Hisatome, Sunao Imanishi, and Toshishige Shibamoto, 2002, American Journal of Physiology , 283, H2074-H2101. (Full text (HTML) and PDF versions of the article are available on the American Journal of Physiology website.) PubMed ID: 12384487

Component membrane
  values: V = -58.6003 millivolt, R = 8.3144e+15 attojoule per millimole kelvin, T = 310.15 kelvin, F = 9.6485e+16 femtocoulomb per millimole, Cm = 32 picoF
  d(V)/dtime = (-(i_CaL + i_CaT + i_Kr + i_Ks + i_to + i_sus + i_h + i_st + i_b_Na + i_K_ACh + i_NaK + i_NaCa)) / 1
Component reversal_potentials
  E_Na = R * T / F * ln(Nao / Nai)
  E_K = R * T / F * ln(Ko / Ki)
Component L_type_calcium_channel_current
  values: g_CaL = 0.58 nanoS, E_CaL = 45 millivolt
  i_CaL = g_CaL * (V - E_CaL) * d * f * fCa
Component L_type_calcium_channel_current_d_gate
  values: d = 0.000602055
  d_infinity = 1 / (1 + exp((-(V + 14.1)) / 6))
  tau_d = 1 / (alpha_d + beta_d)
  alpha_d = (-0.02839) * (V + 35) / (exp((-(V + 35)) / 2.5) - 1) - 0.0849 * V / (exp((-V) / 4.808) - 1)
  beta_d = 0.01143 * (V - 5) / (exp((V - 5) / 2.5) - 1)
  d(d)/dtime = (d_infinity - d) / tau_d
Component L_type_calcium_channel_current_f_gate
  values: f = 0.627
  f_infinity = 1 / (1 + exp((V + 30) / 5))
  tau_f = 44.3 + 257.1 * exp(-((V + 32.5) / 13.9)^2)
  d(f)/dtime = (f_infinity - f) / tau_f
Component L_type_calcium_channel_current_fCa_gate
  values: fCa = 0.58958, beta_fCa = 60 per millimolar millisecond, Km_fCa = 0.00035 millimolar
  alpha_fCa = Km_fCa * beta_fCa
  fCa_infinity = Km_fCa / (Km_fCa + Ca_sub)
  tau_fCa = fCa_infinity / alpha_fCa
  d(fCa)/dtime = (fCa_infinity - fCa) / tau_fCa
Component T_type_calcium_channel_current
  values: g_CaT = 0.458 nanoS, E_CaT = 45 millivolt
  i_CaT = g_CaT * (V - E_CaT) * d * f
Component T_type_calcium_channel_current_d_gate
  values: d = 0.00457188
  d_infinity = 1 / (1 + exp((-(V + 26.3)) / 6))
  tau_d = 1 / (1.068 * exp((V + 26.3) / 30) + 1.068 * exp((-(V + 26.3)) / 30))
  d(d)/dtime = (d_infinity - d) / tau_d
Component T_type_calcium_channel_current_f_gate
  values: f = 0.249638
  f_infinity = 1 / (1 + exp((V + 61.7) / 5.6))
  tau_f = 1 / (0.0153 * exp((-(V + 61.7)) / 83.3) + 0.015 * exp((V + 61.7) / 15.38))
  d(f)/dtime = (f_infinity - f) / tau_f
Component rapidly_activating_delayed_rectifier_potassium_current
  g_Kr = 0.025 * (Ko / 1)^0.59
  i_Kr = g_Kr * (V - E_K) * (0.6 * paF + 0.4 * paS) * piy
Component rapidly_activating_delayed_rectifier_potassium_current_pa_gate
  values: paS = 0.629323, paF = 0.349363
  pa_infinity = 1 / (1 + exp((-(V + 23.2)) / 10.6))
  tau_paS = 0.846554 / (0.0042 * exp(V / 17) + 0.00015 * exp((-V) / 21.6))
  tau_paF = 0.846554 / (0.0372 * exp(V / 15.9) + 0.00096 * exp((-V) / 22.5))
  d(paS)/dtime = (pa_infinity - paS) / tau_paS
  d(paF)/dtime = (pa_infinity - paF) / tau_paF
Component rapidly_activating_delayed_rectifier_potassium_current_pi_gate
  values: piy = 0.852397
  pi_infinity = 1 / (1 + exp((V + 28.6) / 17.1))
  tau_pi = 1 / (0.1 * exp((-V) / 54.645) + 0.656 * exp(V / 106.157))
  d(piy)/dtime = (pi_infinity - piy) / tau_pi
Component slowly_activating_delayed_rectifier_potassium_current
  values: g_Ks = 0.0259 nanoS
  E_Ks = R * T / F * ln((Ko + 0.12 * Nao) / (Ki + 0.12 * Nai))
  i_Ks = g_Ks * (V - E_Ks) * n^2
Component slowly_activating_delayed_rectifier_potassium_current_n_gate
  values: n = 0.0544097
  n_infinity = alpha_n / (alpha_n + beta_n)
  tau_n = 1 / (alpha_n + beta_n)
  alpha_n = 0.014 / (1 + exp((-(V - 40)) / 9))
  beta_n = 0.001 * exp((-V) / 45)
  d(n)/dtime = (n_infinity - n) / tau_n
Component AP_sensitive_currents
  values: g_to = 0.18 nanoS, g_sus = 0.02 nanoS
  i_to = g_to * (V - E_K) * q * r
  i_sus = g_sus * (V - E_K) * r
Component AP_sensitive_currents_q_gate
  values: q = 0.531447
  q_infinity = 1 / (1 + exp((V + 49) / 13))
  tau_q = 0.6 * (65.17 / (0.57 * exp((-0.08) * (V + 44)) + 0.065 * exp(0.1 * (V + 45.93))) + 10.1)
  d(q)/dtime = (q_infinity - q) / tau_q
Component AP_sensitive_currents_r_gate
  values: r = 0.00555049
  r_infinity = 1 / (1 + exp((-(V - 19.3)) / 15))
  tau_r = 0.66 * 1.4 * (15.59 / (1.037 * exp(0.09 * (V + 30.61)) + 0.369 * exp((-0.12) * (V + 23.84))) + 2.98)
  d(r)/dtime = (r_infinity - r) / tau_r
Component hyperpolarisation_activated_current
  values: g_h_Na = 0.143737 nanoS, g_h_K = 0.231263 nanoS
  i_h_Na = g_h_Na * (V - E_Na) * y^2
  i_h_K = g_h_K * (V - E_K) * y^2
  i_h = i_h_Na + i_h_K
Component hyperpolarisation_activated_current_y_gate
  values: y = 0.0671567
  y_infinity = 1 / (1 + exp((V + 64) / 13.5))
  tau_y = 0.716653 / (exp((-(V + 386.9)) / 45.302) + exp((V - 73.08) / 19.231))
  d(y)/dtime = (y_infinity - y) / tau_y
Component sustained_inward_current
  values: g_st = 0.015 nanoS, E_st = 37.4 millivolt
  i_st = g_st * (V - E_st) * qa * qi
Component sustained_inward_current_qa_gate
  values: qa = 0.426018
  qa_infinity = 1 / (1 + exp((-(V + 57)) / 5))
  tau_qa = 1 / (alpha_qa + beta_qa)
  alpha_qa = 1 / (0.15 * exp((-V) / 11) + 0.2 * exp((-V) / 700))
  beta_qa = 1 / (16 * exp(V / 8) + 15 * exp(V / 50))
  d(qa)/dtime = (qa_infinity - qa) / tau_qa
Component sustained_inward_current_qi_gate
  values: qi = 0.33333
  qi_infinity = alpha_qi / (alpha_qi + beta_qi)
  tau_qi = 6.65 / (alpha_qi + beta_qi)
  alpha_qi = 1 / (3100 * exp(V / 13) + 700 * exp(V / 70))
  beta_qi = 1 / (95 * exp((-V) / 10) + 50 * exp((-V) / 700)) + 0.000229 / (1 + exp((-V) / 5))
  d(qi)/dtime = (qi_infinity - qi) / tau_qi
Component sodium_dependent_background_current
  values: g_b_Na = 0.0054 nanoS
  i_b_Na = g_b_Na * (V - E_Na)
Component background_muscarinic_potassium_channel_current
  g_K_ACh = 0.0011 * (Ko / 1)^0.41
  i_K_ACh = g_K_ACh * (Ki - Ko * exp((-V) * F / (R * T))) / 1
Component sodium_potassium_pump_current
  values: Km_Kp = 1.4 millimolar, Km_Nap = 14 millimolar, i_NaK_max = 3.6 picoA
  i_NaK = i_NaK_max * (1 + (Km_Kp / Ko)^1.2)^(-1) * (1 + (Km_Nap / Nai)^1.3)^(-1) * (1 + exp((-(V - E_Na + 120)) / 30))^(-1)
Component sodium_calcium_exchange_current
  values: kNaCa = 125 picoA, Qci = 0.1369, Qn = 0.4315, Qco = 0, K3ni = 26.44 millimolar, Kci = 0.0207 millimolar, K1ni = 395.3 millimolar, K2ni = 2.289 millimolar, Kcni = 26.44 millimolar, K3no = 4.663 millimolar, K1no = 1628 millimolar, K2no = 561.4 millimolar, Kco = 3.663 millimolar
  i_NaCa = kNaCa * (x2 * k21 - x1 * k12) / (x1 + x2 + x3 + x4)
  x1 = k41 * k34 * (k23 + k21) + k21 * k32 * (k43 + k41)
  x2 = k32 * k43 * (k14 + k12) + k41 * k12 * (k34 + k32)
  x3 = k14 * k43 * (k23 + k21) + k12 * k23 * (k43 + k41)
  x4 = k23 * k34 * (k14 + k12) + k14 * k21 * (k34 + k32)
  k43 = Nai / (K3ni + Nai)
  k12 = Ca_sub / Kci * exp((-Qci) * V * F / (R * T)) / di
  k14 = Nai / K1ni * Nai / K2ni * (1 + Nai / K3ni) * exp(Qn * V * F / (2 * R * T)) / di
  k41 = exp((-Qn) * V * F / (2 * R * T))
  di = 1 + Ca_sub / Kci * (1 + exp((-Qci) * V * F / (R * T)) + Nai / Kcni) + Nai / K1ni * (1 + Nai / K2ni * (1 + Nai / K3ni))
  k34 = Nao / (K3no + Nao)
  k21 = Cao / Kco * exp(Qco * V * F / (R * T)) / do
  k23 = Nao / K1no * Nao / K2no * (1 + Nao / K3no) * exp((-Qn) * V * F / (2 * R * T)) / do
  k32 = exp(Qn * V * F / (2 * R * T))
  do = 1 + Cao / Kco * (1 + exp(Qco * V * F / (R * T))) + Nao / K1no * (1 + Nao / K2no) * (1 + Nao / K3no)
Component intracellular_calcium_dynamics
  values: tau_dif_Ca = 0.04 millisecond, tau_tr = 60 millisecond, K_rel = 0.0012 millimolar, P_up = 0.005 millimolar per millisecond, P_rel = 0.5 per millisecond, K_up = 0.0006 millimolar
  j_Ca_dif = (Ca_sub - Cai) / tau_dif_Ca
  j_rel = P_rel * (Ca_rel - Ca_sub) / (1 + (K_rel / Ca_sub)^2)
  j_up = P_up / (1 + K_up / Cai)
  j_tr = (Ca_up - Ca_rel) / tau_tr
Component intracellular_ion_concentrations
  values: Cai = 0.000312495 millimolar, Cao = 2 millimolar, Ca_up = 1.46234 millimolar, Ca_rel = 0.296742 millimolar, Ca_sub = 0.000190747 millimolar, Nai = 9.43865 millimolar, Nao = 140 millimolar, Ki = 139.984 millimolar, Ko = 5.4 millimolar, Mgi = 2.5 millimolar, V_i = 1.5835e-12 litre, V_rel = 4.2223e-15 litre, V_up = 4.0816e-14 litre, V_sub = 3.5098e-14 litre
  d(Nai)/dtime = (-(i_h_Na + i_st + i_b_Na + 3 * i_NaK + 3 * i_NaCa)) * Cm / (1 * F * (V_i + V_sub))
  d(Ki)/dtime = (-(i_Kr + i_Ks + i_to + i_sus + i_h_K + i_K_ACh + (-2) * i_NaK)) * Cm / (1 * F * (V_i + V_sub))
  d(Cai)/dtime = (j_Ca_dif * V_sub - j_up * V_up) / V_i - (CM_tot * delta_fCMi + TC_tot * delta_fTC + TMC_tot * delta_fTMC)
  d(Ca_sub)/dtime = ((-(i_CaL + i_CaT - 2 * i_NaCa)) * Cm / (1 * 2 * F) + j_rel * V_rel) / V_sub - (j_Ca_dif + CM_tot * delta_fCMs)
  d(Ca_up)/dtime = j_up - j_tr * V_rel / V_up
  d(Ca_rel)/dtime = j_tr - (j_rel + CQ_tot * delta_fCQ)
Component calcium_buffering
  values: TC_tot = 0.031, TMC_tot = 0.062, CM_tot = 0.045, CQ_tot = 10, fTMM = 0.350601 millimolar, fCMi = 0.116947 millimolar, fCMs = 0.074632 millimolar, fTC = 0.0592063 millimolar, fTMC = 0.602955 millimolar, fCQ = 0.260317 millimolar, kf_TC = 88.8 per millimolar millisecond, kf_TMM = 2.277 per millimolar millisecond, kf_TMC = 227.7 per millimolar millisecond, kf_CM = 227.7 per millimolar millisecond, kf_CQ = 0.534 per millimolar millisecond, kb_TC = 0.446 per millisecond, kb_TMC = 0.00751 per millisecond, kb_TMM = 0.751 per millisecond, kb_CM = 0.542 per millisecond, kb_CQ = 0.445 per millisecond
  d(fTC)/dtime = delta_fTC
  delta_fTC = kf_TC * Cai * (1 - fTC) - kb_TC * fTC
  d(fTMC)/dtime = delta_fTMC
  delta_fTMC = kf_TMC * Cai * (1 - (fTMC + fTMM)) - kb_TMC * fTMC
  d(fTMM)/dtime = delta_fTMM
  delta_fTMM = kf_TMM * Mgi * (1 - (fTMC + fTMM)) - kb_TMM * fTMM
  d(fCMi)/dtime = delta_fCMi
  delta_fCMi = kf_CM * Cai * (1 - fCMi) - kb_CM * fCMi
  d(fCMs)/dtime = delta_fCMs
  delta_fCMs = kf_CM * Ca_sub * (1 - fCMs) - kb_CM * fCMs
  d(fCQ)/dtime = delta_fCQ
  delta_fCQ = kf_CQ * Ca_rel * (1 - fCQ) - kb_CQ * fCQ